Curated chemical-gene interactions, Comparative Toxicogenomics Database
Organism: Homo sapiens

Effects on cell and tissue processes:
- the compound analog affects cell population proliferation, in Skin, Cell Line, Tumor (PMID 27507602)

Compound: maleamic acid (MeSH C008311)
